C5ar1 (MGI:MGI:88232)
Organism: Mus musculus
Type: Gene Ontology causal activity model

Annotated activities:
- C5ar1 has complement component C5a receptor activity [direct assay: PMID 1401897]
- C5ar1 acts causally upstream of or within response to peptidoglycan [mutant phenotype: PMID 17114491]
- C5ar1 acts causally upstream of or within neutrophil chemotaxis (occurs in peritoneal cavity; results in movement of neutrophil) [mutant phenotype: PMID 17114491]
- C5ar1 acts causally upstream of or within defense response to Gram-positive bacterium (input Staphylococcus aureus) [mutant phenotype: PMID 17114491]
- C5ar1 acts causally upstream of or within neutrophil chemotaxis (occurs in peritoneal cavity; results in movement of leukocyte) [mutant phenotype: PMID 17114491]